References for The Lactocin S (Lactocin S) Family (TC 1.C.23)
============================================================

Allison, G.E., C. Fremaux and T.R. Klaenhammer (1994). Expansion of bacteriocin activity and host range upon complementation of two peptides encoded within the lactacin F operon. J. Bacteriol. 176: 2235-2241.
Diep, D.B., L.S. Håvarstein and I.F. Nes (1995). A bacteriocin-like peptide induces bacteriocin synthesis in Lactobacillus plantarum C11. Mol. Microbiol. 18: 631-639.
Klaenhammer, T.R. (1993). Genetics of bacteriocins produced by lactic acid bacteria. FEMS Microbiol. Rev. 12: 39-85.
Nes, I.F., D.B. Diep, L.S. Håvarstein, M.B. Brurberg, V. Eijsink and H. Holo (1996). Biosynthesis of bacteriocins in lactic acid bacteria. Antonie van Leeuwenhoek 70: 113-128.
Sahl, H.-G. and G. Bierbaum (1998). Lantibiotics: biosynthesis and biological activities of uniquely modified peptides from Gram-positive bacteria. Annu. Rev. Microbiol. 52: 41-79.
Venema, K., G. Venema and J. Kok (1995). Lactococcal bacteriocins: mode of action and immunity. Trends Microbiol. 3: 299-304.